# general transcriptional corepressor CYC8
KEGG ortholog K06665
Symbol: SSN6, CYC8

## Pathways
- MAPK signaling pathway - yeast (map04011)
- Cell cycle - yeast (map04111)

## Functional classification
- KEGG Orthology (KO) > Brite Hierarchies > Protein families: genetic information processing > Transcription machinery
- Transcription machinery > Eukaryotic type > RNA polymerase II system > Other transcription-related factors > Others

## Genes in model organisms
- Saccharomyces cerevisiae (budding yeast): CYC8
- Schizosaccharomyces pombe (fission yeast): ssn6

## Cross-references
- COG: COG0457

## References
- Mennella TA et al. Recruitment of Tup1-Ssn6 by yeast hypoxic genes and chromatin-independent exclusion of TATA binding protein. Eukaryot Cell 2:1288-303 (2003) doi:10.1128/EC.2.6.1288-1303.2003
